Pathway figure: Nociception
Paper: Pain Perception and Modulation: Fundamental Neurobiology and Recent Advances. Willem W. J. van Strien, et al. Eur J Neurosci. 2025 Oct 17;62(8). PMC12533558, F1
Text mining of the figure suggests these Homo sapiens genes: CFP, BTNL2, PRDX1, PAG1, SMR3B

Caption: Nociception. Nociceptive information is transmitted to the dorsal horn of the spinal cord. After spinal nociceptive processing involving a complex network of interneurons, it is transmitted to the brain via multiple ascending pathways, resulting in a parallel architecture distributing nociceptive information through complex, diverse, and highly interconnected routes. A key relay is the thalamus, a highly connected hub that not only transmits but also filters and integrates sensory input through extensive cortical and subcortical interactions. Throughout these circuits, nociceptive processing is modulated by descending pathways (not shown). RVM, rostral ventromedial medulla; PB, parabrachial complex; PAG, periaqueductal gray; S1/S2, somatosensory cortices; PFC, prefrontal cortex. Created in BioRender. van Strien, W. (2025), https://BioRender.com/21yf1kj
